Pathway figure: Putative RIAF inhibition pathway in macrophage-mediated inﬂammatory signaling
Paper: The Acidic Fraction of Isatidis Radix Regulates Inflammatory Response in LPS-Stimulated RAW264.7 Macrophages through MAPKs and NF-κB Pathway. Zhenyu Fan, et al. Evid Based Complement Alternat Med. 2021;2021:8879862. PMC7969086, F7
Text mining of the figure suggests these Homo sapiens genes: IRF6, TLR4, MAPK8, MAPK9, MAPK10, MAPK14, MAPK11, MAPK13, MAPK12, NFKBIA, MAPK3, MAPK1, NFKB1, NFKB2, REL, RELA, RELB, EIF2AK3, IL6, IL18, FOS, FOSB, FOSL2, JUN, JUNB, FOSL1, JUND, TNF
